iECBD_1354: Transport, Outer Membrane
Organism: Escherichia coli 'BL21-Gold(DE3)pLysS AG'
47 reactions and 25 genes.

reaction | equation | compartment | EC | gene rule | PMID
1,4-alpha-D-glucan transport via diffusion (extracellular to periplasm) irreversible | 1,4-alpha-D-glucan [extracellular space] => 1,4-alpha-D-glucan [periplasm] | several | 2.4.1.161 | ECBD_3999 | -
Adenosine transport via diffusion (extracellular to periplasm) | Adenosine [extracellular space] <=> Adenosine [periplasm] | several | - | ECBD_3250 | -
Adenosylcobalimin transport via ton system (extermal) | Adenosylcobalamin [extracellular space] + H+ [periplasm] => Adenosylcobalamin [periplasm] + H+ [cytosol] | several | - | btuB and (ECBD_2370 and ECBD_0734 and ECBD_0733) | -
N-acetylneuraminate transport via diffusion (extracellular to periplasm) | N-Acetylneuraminate [extracellular space] <=> N-Acetylneuraminate [periplasm] | several | - | ECBD_3726 or ECBD_2666 or ompC | -
Aerobactin secretion (to extracellular) | Aerobactin minus Fe3 [periplasm] + H+ [periplasm] => Aerobactin minus Fe3 [extracellular space] + H+ [cytosol] | several | - | - | -
Aerobactin transport via ton system (extracellular) | Aerobactin [extracellular space] + H+ [periplasm] => Aerobactin [periplasm] + H+ [cytosol] | several | - | - | -
Cobinamide transport via ton system (extermal) | Cobinamide [extracellular space] + H+ [periplasm] => Cobinamide [periplasm] + H+ [cytosol] | several | - | btuB and (ECBD_2370 and ECBD_0734 and ECBD_0733) | -
Cob(1)alamin transport via ton system (extermal) | Cob(I)alamin [extracellular space] + H+ [periplasm] => Cob(I)alamin [periplasm] + H+ [cytosol] | several | - | btuB and (ECBD_2370 and ECBD_0734 and ECBD_0733) | -
Chloramphenicol transport via TolC system | Chloramphenicol [periplasm] + H+ [periplasm] => Chloramphenicol [extracellular space] + H+ [cytosol] | several | - | ECBD_3193 and ECBD_1220 and ECBD_0704 | -
Coprogen transport via ton system (extracellular) | Coprogen [extracellular space] + H+ [periplasm] => Coprogen [periplasm] + H+ [cytosol] | several | - | ECBD_2499 and (ECBD_2370 and ECBD_0734 and ECBD_0733) | -
Deoxyadenosine transport via diffusion (extracellular to periplasm) | Deoxyadenosine [extracellular space] <=> Deoxyadenosine [periplasm] | several | - | ECBD_3250 | -
Copper transport out via proton antiport | Cu+ [cytosol] + H+ [extracellular space] => Cu+ [extracellular space] + H+ [cytosol] | several | - | ECBD_3090 and ECBD_3089 and ECBD_3088 and ECBD_3087 | -
Deoxycytidine transport via diffusion (extracellular to periplasm) | Deoxycytidine [extracellular space] <=> Deoxycytidine [periplasm] | several | - | ECBD_3250 | -
Fatty acid (dodecanoate) transport via facilitated irreversible diffusion (extracellular to periplasm) | Dodecanoate (n-C12:0) [extracellular space] => Dodecanoate (n-C12:0) [periplasm] | several | - | ECBD_1316 | -
Doxorubicin transport via TolC system | Doxorubicin [periplasm] + H+ [periplasm] => Doxorubicin [extracellular space] + H+ [cytosol] | several | - | ECBD_3193 and ECBD_1220 and ECBD_0704 | -
Fe-enterobactin transport via ton system (extracellular) | Fe-enterobactin [extracellular space] + H+ [periplasm] => Fe-enterobactin [periplasm] + H+ [cytosol] | several | - | ECBD_3072 and (ECBD_2370 and ECBD_0734 and ECBD_0733) | -
Ferroxamine transport via ton system (extracellular) | Generic ferrioxamine-Fe-III [extracellular space] + H+ [periplasm] => Generic ferrioxamine-Fe-III [periplasm] + H+ [cytosol] | several | - | fhuA and (ECBD_2370 and ECBD_0734 and ECBD_0733) | -
Ferric-dicitrate transport via ton system (extracellular) | Fe(III)dicitrate [extracellular space] + H+ [periplasm] => Fe(III)dicitrate [periplasm] + H+ [cytosol] | several | - | ECBD_3747 and (ECBD_2370 and ECBD_0734 and ECBD_0733) | -
Ferric 2,3-dihydroxybenzoylserine transport via ton system (extracellular) | Ferric 2,3-dihydroxybenzoylserine [extracellular space] + H+ [periplasm] => Ferric 2,3-dihydroxybenzoylserine [periplasm] + H+ [cytosol] | several | - | (ECBD_2818 and (ECBD_2370 and ECBD_0734 and ECBD_0733)) or (ECBD_1503 and (ECBD_2370 and ECBD_0734 and ECBD_0733)) | -
Fe(III)hydroxamine transport via ton system (extracellular) | Fe(III)hydroxamate [extracellular space] + H+ [periplasm] => Fe(III)hydroxamate [periplasm] + H+ [cytosol] | several | - | fhuA and (ECBD_2370 and ECBD_0734 and ECBD_0733) | -
Ferrichrome transport via ton system (extracellular) | Ferrichrome [extracellular space] + H+ [periplasm] => Ferrichrome [periplasm] + H+ [cytosol] | several | - | fhuA and (ECBD_2370 and ECBD_0734 and ECBD_0733) | -
Fusidic acid transport via TolC system | Fusidic acid [periplasm] + H+ [periplasm] => Fusidic acid [extracellular space] + H+ [cytosol] | several | - | ECBD_3193 and ECBD_1220 and ECBD_0704 | -
Glucose transport via diffusion (extracellular to periplasm) | D-Glucose [extracellular space] => D-Glucose [periplasm] | several | - | ECBD_3999 | -
Guanine transport via diffusion (extracellular to periplasm) | Guanine [extracellular space] <=> Guanine [periplasm] | several | - | ECBD_3250 | -
Deoxyuridine transport via diffusion (extracellular to periplasm) | Deoxyuridine [extracellular space] <=> Deoxyuridine [periplasm] | several | - | ECBD_3250 | -
Hexadecanoate transport via facilitated irreversible diffusion (extracellular to periplasm) | Hexadecanoate (n-C16:0) [extracellular space] => Hexadecanoate (n-C16:0) [periplasm] | several | - | ECBD_1316 | -
Hexadecenoate transport via facilitated irreversible diffusion (extracellular to periplasm) | Hexadecenoate (n-C16:1) [extracellular space] => Hexadecenoate (n-C16:1) [periplasm] | several | - | ECBD_1316 | -
Inosine transport via diffusion (extracellular to periplasm) | Inosine [extracellular space] <=> Inosine [periplasm] | several | - | ECBD_3250 | -
Maltohexaose transport via diffusion (extracellular to periplasm) irreversible | Maltohexaose [extracellular space] => Maltohexaose [periplasm] | several | - | ECBD_3999 | -
MaltopentaoseMaltotriose transport via diffusion (extracellular to periplasm) irreversible | Maltopentaose [extracellular space] => Maltopentaose [periplasm] | several | - | ECBD_3999 | -
Maltotriose transport via diffusion (extracellular to periplasm) irreversible | Maltotriose [extracellular space] => Maltotriose [periplasm] | several | - | ECBD_3999 | -
MaltotetraoseMaltotriose transport via diffusion (extracellular to periplasm) irreversible | Maltotetraose [extracellular space] => Maltotetraose [periplasm] | several | - | ECBD_3999 | -
MaltoseMaltotriose transport via diffusion (extracellular to periplasm) irreversible | Maltose [extracellular space] => Maltose [periplasm] | several | - | ECBD_3999 | -
Minocycline transport via TolC system | H+ [periplasm] + Minocycline [periplasm] => H+ [cytosol] + Minocycline [extracellular space] | several | - | ECBD_3193 and ECBD_1220 and ECBD_0704 | -
Myo-inositol phosphate transport via diffusion (extracellular to periplasm) | Myo-Inositol hexakisphosphate [extracellular space] => Myo-Inositol hexakisphosphate [periplasm] | several | - | - | -
Protoheme transport irreversible out via diffusion (periplasm to extracellular) | Protoheme [periplasm] => Protoheme [extracellular space] | several | - | - | -
Octadecanoate transport via facilitated irreversible diffusion (extracellular to periplasm) | Octadecanoate (n-C18:0) [extracellular space] => Octadecanoate (n-C18:0) [periplasm] | several | - | ECBD_1316 | -
Octadecenoate (n-C18:1) transport via facilitated irreversible diffusion (extracellular to periplasm) | Octadecenoate (n-C18:1) [extracellular space] => Octadecenoate (n-C18:1) [periplasm] | several | - | ECBD_1316 | -
Tetradecanoate transport via facilitated irreversible diffusion (extracellular to periplasm) | Tetradecanoate (n-C14:0) [extracellular space] => Tetradecanoate (n-C14:0) [periplasm] | several | - | ECBD_1316 | -
Tetradecenoate transport via facilitated irreversible diffusion (extracellular to periplasm) | Tetradecenoate (n-C14:1) [extracellular space] => Tetradecenoate (n-C14:1) [periplasm] | several | - | ECBD_1316 | -
Tetracycline transport via TolC system | H+ [periplasm] + Tetracycline [periplasm] => H+ [cytosol] + Tetracycline [extracellular space] | several | - | ECBD_3193 and ECBD_1220 and ECBD_0704 | -
Uridine transport via diffusion (extracellular to periplasm) | Uridine [extracellular space] <=> Uridine [periplasm] | several | - | ECBD_3250 | -
4-hydroxyphenylacetate transport via diffusion (extracellular to periplasm) | 4-Hydroxyphenylacetate [extracellular space] <=> 4-Hydroxyphenylacetate [periplasm] | several | - | ECBD_3378 or ECBD_2666 or ECBD_2247 or ompC | -
Novobiocin transport via diffusion (extracellular to periplasm) | Novobiocin [extracellular space] <=> Novobiocin [periplasm] | several | - | none (spontaneous) | -
Novobiocin transport via TolC system | H+ [periplasm] + Novobiocin [periplasm] => H+ [cytosol] + Novobiocin [extracellular space] | several | - | ECBD_3193 and ECBD_1220 and ECBD_0704 | -
Rifampin transport via diffusion (extracellular to periplasm) | Rifampin [extracellular space] <=> Rifampin [periplasm] | several | - | none (spontaneous) | -
Rifampin transport via TolC system | H+ [periplasm] + Rifampin [periplasm] => H+ [cytosol] + Rifampin [extracellular space] | several | - | ECBD_3193 and ECBD_1220 and ECBD_0704 | -

Genes: ECBD_3999, ECBD_3250, btuB, ECBD_2370, ECBD_0734, ECBD_0733, ECBD_3726, ECBD_2666, ompC, ECBD_3193, ECBD_1220, ECBD_0704, ECBD_2499, ECBD_3090, ECBD_3089, ECBD_3088, ECBD_3087, ECBD_1316, ECBD_3072, fhuA, ECBD_3747, ECBD_2818, ECBD_1503, ECBD_3378, ECBD_2247